Reaction: NAD+ + Dodecanoyl-[acyl-carrier protein] <-> NADH + H+ + trans-Dodec-2-enoyl-[acp] (SABIO-RK)

Pseudomonas aeruginosa: enoyl-[acyl-carrier-protein] reductase (NADH) (EC 1.3.1.9), fabV (Q9HZP8). Source: Triclosan resistance of Pseudomonas aeruginosa PAO1 is due to FabV, a triclosan-resistant enoyl-acyl carrier protein reductase (PMID 19933806).
  - NADH + H+ + trans-Dodec-2-enoyl-[acp] => NAD+ + Dodecanoyl-[acyl-carrier protein]; recombinant; pH 7; Vmax 4.055e-06 mol s^-1 g^-1, Km(trans-Dodec-2-enoyl-[acp]) 0.000691 M, concentration(NADH) 0.0001 M, concentration(unknown compound) 3.57e-12 M
Pseudomonas aeruginosa: enoyl-[acyl-carrier-protein] reductase (NADH) (EC 1.3.1.9), fabI (Q9ZFE4). Source: Triclosan resistance of Pseudomonas aeruginosa PAO1 is due to FabV, a triclosan-resistant enoyl-acyl carrier protein reductase (PMID 19933806).
  - NADH + H+ + trans-Dodec-2-enoyl-[acp] => Dodecanoyl-[acyl-carrier protein] + NAD+; recombinant; pH 7; Km(trans-Dodec-2-enoyl-[acp]) 2.06e-05 M, Vmax 5.167e-08 mol s^-1 g^-1, concentration(NADH) 0.0001 M, concentration(unknown compound) 7.14e-11 M
Spinacia oleracea: enoyl-[acyl-carrier-protein] reductase (NADH) (EC 1.3.1.9). Source: Purification and characterizations of beta-Ketoacyl-[acyl-carrier-protein] reductase, beta-hydroxyacyl-[acyl-carrier-protein] dehydrase, and enoyl-[acyl-carrier-protein] reductase from Spinacia oleracea leaves (PMID 6756317).
  - NADH + H+ + trans-Dodec-2-enoyl-[acp] => Dodecanoyl-[acyl-carrier protein] + NAD+; tissue leaf; 25 °C; concentration(unknown compound) 0.00025 mg/ml, concentration(trans-Dodec-2-enoyl-[acp]) 0 to 1.7e-05 M, Vmax 0.000625 mol s^-1 g^-1, Km(trans-Dodec-2-enoyl-[acp]) 5e-06 M, concentration(NADH) 0.0002 M
Staphylococcus aureus: enoyl-[acyl-carrier-protein] reductase (NADPH, A-specific) (EC 1.3.1.39), fabI (Q2FZQ3). Source: Mechanism and inhibition of saFabI, the enoyl reductase from Staphylococcus aureus (PMID 18335995).
  - trans-Dodec-2-enoyl-[acp] + NADH + H+ => Dodecanoyl-[acyl-carrier protein] + NAD+
  - trans-Dodec-2-enoyl-[acp] + H+ + NADH => NAD+ + Dodecanoyl-[acyl-carrier protein]
  - H+ + NADH + trans-Dodec-2-enoyl-[acp] => Dodecanoyl-[acyl-carrier protein] + NAD+
  - NADH + H+ + trans-Dodec-2-enoyl-[acp] => Dodecanoyl-[acyl-carrier protein] + NAD+
  values for wildtype, pH 7.8, 25.0 °C: kcat/Km(trans-Dodec-2-enoyl-[acp]) 166.7 M^-1 s^-1
  values for mutant R40Q, pH 7.8, 25.0 °C: kcat/Km(trans-Dodec-2-enoyl-[acp]) 883.3 M^-1 s^-1
  values for mutant K41N, pH 7.8, 25.0 °C: kcat/Km(trans-Dodec-2-enoyl-[acp]) 1200 M^-1 s^-1
  values for mutant R40Q/K41N, pH 7.8, 25.0 °C: kcat/Km(trans-Dodec-2-enoyl-[acp]) 1267 M^-1 s^-1